Curated chemical-gene interactions, Comparative Toxicogenomics Database
Organism: Danio rerio

Effects on cell and tissue processes:
- the compound results in increased negative regulation of glutathione peroxidase activity, in Embryo, Nonmammalian (PMID 39240656)

Compound: ML-162 (MeSH C000728723)
